Relations of Homo sapiens STK17A in PhosphoSitePlus, through Pathway Commons

STK17A changes the state of TP53 [PMID 8327466, 10202145, 10570149, 10656795, 10673500, 10673501 and 111 more].
STK17A controls phosphorylation of TP53 [PMID 8327466, 10202145, 10570149, 10656795, 10673500, 10673501 and 108 more].